# cyclooctat-9-en-7-ol synthase
KEGG ortholog K18686
Symbol: cotB2
EC: 4.2.3.146

## Reactions catalysed
- Geranylgeranyl diphosphate + H2O <=> Cyclooctat-9-en-7-ol + Diphosphate (R10763)

## Pathways
- Biosynthesis of various other secondary metabolites (map00997)
- Metabolic pathways (map01100)
- Biosynthesis of secondary metabolites (map01110)

## Modules
- Cyclooctatin biosynthesis, dimethylallyl-PP + isopentenyl-PP => cyclooctatin (M00921)

## Functional classification
- Enzymes > 4. Lyases > 4.2  Carbon-oxygen lyases > 4.2.3  Acting on phosphates > 4.2.3.146  cyclooctat-9-en-7-ol synthase

## References
- Kim SY et al. Cloning and heterologous expression of the cyclooctatin biosynthetic gene cluster afford a diterpene cyclase and two p450 hydroxylases. Chem Biol 16:736-43 (2009) doi:10.1016/j.chembiol.2009.06.007
